Reaction: H+ + NADPH + O2 + 1,2-Dihydronaphthalene-1,2-diol <-> H2O + NADP+ + 1,2-Dihydroxy-3,4-epoxy-1,2,3,4-tetrahydronaphthalene (SABIO-RK)